Organism: Stenotrophomonas maltophilia K279a
Source: RegPrecise 3
Regulator type: Transcription factor
Size: 1 genes in 1 operons
Method: comparative genomics reconstruction; positions are relative to the first gene's start codon

Regulated operons:
- COG697. Site: AACCGTAGTGG-(8)-GCAGTACAGTT-(6)-GACTGTACTGG at -128 (score 12.9). Genes: COG697 (Smlt1076): Permease of the drug/metabolite transporter (DMT) superfamily, COG697(RhaT).

Regulon: Smlt1075 regulon
Regulator family: GntR/MocR
Regulator locus tag: Smlt1075
Regulog: Smlt1075 - Xanthomonadales
